Curated chemical-gene interactions, Comparative Toxicogenomics Database
Organism: Sus scrofa

Interactions in context:
- KCND2 protein results in increased transport of the compound (PMID 17242957)
- Enkephalin, Ala(2)-MePhe(4)-Gly(5)- inhibits the reaction [OPRM1 protein affects the reaction [the compound results in increased abundance of Catecholamines]] (PMID 12031848)
- Enkephalin, Ala(2)-MePhe(4)-Gly(5)- inhibits the reaction [OPRM1 protein affects the reaction [the compound results in increased transport of Barium]] (PMID 12031848)
- OPRM1 protein affects the reaction [the compound results in increased abundance of Catecholamines] (PMID 12031848)
- OPRM1 protein affects the reaction [the compound results in increased transport of Barium] (PMID 12031848)

Effects on cell and tissue processes:
- [Bungarotoxins results in decreased potassium ion homeostasis] which results in decreased abundance of the compound, in Serum (PMID 34343594)

Compound: Potassium (MeSH D011188)
